GBF3 regulon
Arabidopsis thaliana, AGRIS AtRegNet

Regulator gene: AT2G46270, G-box binding factor 3

Targets (3):
- AT4G28370, RING/U-box superfamily protein: direct, Taylor-Teeples et al. 2014, PMID 25533953
- PGSIP3 (AT4G33330), plant glycogenin-like starch initiation protein 3: direct, Taylor-Teeples et al. 2014, PMID 25533953
- MYB46 (AT5G12870), myb domain protein 46: direct, Taylor-Teeples et al. 2014, PMID 25533953
